AF-toxin biosynthetic gene cluster (FunBGCs FBGC00041)

Organism: Alternaria alternata NAF8
Core enzymes: HR-PKS

Genes, in cluster order
- AFT9-1 (BAD97694.1; 3005 aa, -): polyketide synthase Aft9-1
- AFT10-1 (BAD97695.1; 432 aa, +): acyl-CoA dehydrogenase Aft10-1
- AFT11-1 (BAD97696.1; 509 aa, -): cytochrome P450 monooxygenase Aft11-1
- AFT12-1 (BAD97697.1; 297 aa, +): oxidoreductase Aft12-1
- AFTR-2 (BAD97698.1; 444 aa, +): transcription factor AftR-2
- AFT3-2 (BAD97699.1; 296 aa, +): enoyl-CoA hydratase Aft3-2

References: doi:10.1007/s10327-004-0170-3